Ortholog: peptidase inhibitor R3HDML
KEGG ortholog K25726
Symbol: R3HDML

## Functional classification
  KEGG Orthology (KO) > Not Included in Pathway or Brite > Unclassified: signaling and cellular processes > Signaling proteins

## Genes in model organisms
  Homo sapiens (human): R3HDML
  Mus musculus (house mouse): R3hdml
  Rattus norvegicus (rat): R3hdml

## References
  Sakamoto K et al. R3hdml regulates satellite cell proliferation and differentiation. EMBO Rep 20:e47957 (2019) doi:10.15252/embr.201947957
